Proposed roles of lactate‐associated lactylation in ferroptosis resistance and immune remodelling in endometriosis
Lactate metabolism and lactylation in female reproductive diseases: From metabolic rewiring to biomarkers and translational therapeutics. Jiajun Qiao, et al. Clin Transl Med. 2026 Jun;16(6). PMC13269852, F2

Proposed roles of lactate‐associated lactylation in ferroptosis resistance and immune remodelling in endometriosis. (A) In ectopic endometrial stromal cells (EESCs), enhanced glucose uptake and glycolytic flux increase lactate production. UBE2S/USP10‐mediated stabilisation of GLUT1 may reinforce glucose uptake, whereas hypoxia‐induced HIF‐1α up‐regulates PDK1. PDK1 inhibits the PDH complex, restricts mitochondrial pyruvate entry into the TCA cycle and favours pyruvate‐to‐lactate conversion through LDHA. Together, these events create a lactate‐rich intracellular and extracellular microenvironment. (B) Macrophages may take up lactate released from EESCs in the peritoneal microenvironment. Lactate‐associated histone lactylation is linked to Arg1 expression and M2‐like macrophage polarisation. M2‐like macrophages may secrete IL‐10 and TGF‐β, thereby suppressing NK‐cell and T‐cell cytotoxicity and supporting immune escape of ectopic lesions. (C) In EESCs, lactate accumulation is associated with increased histone lactylation, particularly H3K18la, which promotes METTL3 expression. METTL3 enhances HIF1A mRNA stability or translation through m6A‐related mechanisms, leading to HIF1A/HMOX1 activation and ferroptosis resistance in iron‐rich endometriotic lesions. Notation: Solid arrows denote experimentally supported or established pathways; dashed arrows denote proposed or incompletely defined mechanisms. Red upward arrows indicate increased expression, abundance, activity or modification level. Blunt‐ended lines indicate inhibition. Red ‘Kla’ circles indicate lysine lactylation. The scissors symbol in panel A denotes USP10‐mediated deubiquitination. Abbreviations: EESCs, ectopic endometrial stromal cells; GLUT1, glucose transporter 1; UBE2S, ubiquitin‐conjugating enzyme E2S; USP10, ubiquitin‐specific peptidase 10; LDHA, lactate dehydrogenase A; PDH, pyruvate dehydrogenase; PDK1, pyruvate dehydrogenase kinase 1; TCA, tricarboxylic acid; HIF‐1α/HIF1A, hypoxia‐inducible factor 1 alpha; Kla, lysine lactylation; Arg1, arginase 1; M2‐like, alternatively activated macrophage‐like phenotype; IL‐10, interleukin‐10; TGF‐β, transforming growth factor beta; NK cell, natural killer cell; METTL3, methyltransferase‐like 3; m6A, N6‐methyladenosine; HMOX1, heme oxygenase 1

Candidate Homo sapiens genes, from OCR of the figure and alias matching: LDHA, PDK1, ARG1, METTL3, HMOX1
